Pathway: LPS lipid A biosynthesis
Organism: Rhizobium meliloti (strain 1021) (Ensifer meliloti) (Sinorhizobium meliloti)

Class: Bacterial outer membrane biogenesis

Member: Bifunctional protein GlmU, gene glmU (R01657), UniProt Q92PS3, EC 2.7.7.23, 2.3.1.157
  alpha-D-glucosamine 1-phosphate + acetyl-CoA = N-acetyl-alpha-D-glucosamine 1-phosphate + CoA + H(+) [RHEA:13725]
  N-acetyl-alpha-D-glucosamine 1-phosphate + UTP + H(+) = UDP-N-acetyl-alpha-D-glucosamine + diphosphate [RHEA:13509]
  Cofactors: Mg(2+)
  Location: Cytoplasm
  Function: Catalyzes the last two sequential reactions in the de novo biosynthetic pathway for UDP-N-acetylglucosamine (UDP-GlcNAc). The C-terminal domain catalyzes the transfer of acetyl group from acetyl coenzyme A to glucosamine-1-phosphate (GlcN-1-P) to produce N-acetylglucosamine-1-phosphate (GlcNAc-1-P), which is converted into UDP-GlcNAc by the transfer of uridine 5-monophosphate (from uridine 5-triphosphate), a reaction catalyzed by the N-terminal domain.
  Evidence for the pathway: by sequence model
Member: UDP-3-O-acylglucosamine N-acyltransferase, gene lpxD (R01503), UniProt Q92Q47, EC 2.3.1.191
  a UDP-3-O-[(3R)-3-hydroxyacyl]-alpha-D-glucosamine + a (3R)-hydroxyacyl-[ACP] = a UDP-2-N,3-O-bis[(3R)-3-hydroxyacyl]-alpha-D-glucosamine + holo-[ACP] + H(+) [RHEA:53836]
  Function: Catalyzes the N-acylation of UDP-3-O-acylglucosamine using 3-hydroxyacyl-ACP as the acyl donor. Is involved in the biosynthesis of lipid A, a phosphorylated glycolipid that anchors the lipopolysaccharide to the outer membrane of the cell.
  Evidence for the pathway: by sequence model
